salicyl-alcohol beta-D-glucosyltransferase
Rhea reaction RHEA:11512

Enzyme classification: EC 2.4.1.172, salicyl-alcohol beta-D-glucosyltransferase
Equation: salicyl alcohol + UDP-alpha-D-glucose = salicin + UDP + H(+)
Left side:
- salicyl alcohol: CHEBI:16464; formula C7H8O2, charge 0; SMILES OCc1ccccc1O
- UDP-alpha-D-glucose [UDP-α-D-glucose(2−)]: CHEBI:58885; formula C15H22N2O17P2, charge -2; SMILES O=c1ccn([C@@H]2O[C@H](COP(=O)([O-])OP(=O)([O-])O[C@H]3O[C@H](CO)[C@@H](O)[C@H](O)[C@H]3O)[C@@H](O)[C@H]2O)c(=O)[nH]1
Right side:
- salicin: CHEBI:17814; formula C13H18O7, charge 0; SMILES OCc1ccccc1O[C@@H]1O[C@H](CO)[C@@H](O)[C@H](O)[C@H]1O
- UDP [UDP(3−)]: CHEBI:58223; formula C9H11N2O12P2, charge -3; SMILES O=c1ccn([C@@H]2O[C@H](COP(=O)([O-])OP(=O)([O-])[O-])[C@@H](O)[C@H]2O)c(=O)[nH]1
- H(+) [hydron]: CHEBI:15378; formula H, charge 1; SMILES [H+]
Reaction SMILES (left to right): OCC1=CC=CC=C1O.O=C1C=CN([C@@H]2O[C@H](COP(=O)([O-])OP(=O)([O-])O[C@H]3O[C@H](CO)[C@@H](O)[C@H](O)[C@H]3O)[C@@H](O)[C@H]2O)C(=O)N1>>OCC1=CC=CC=C1O[C@@H]1O[C@H](CO)[C@@H](O)[C@H](O)[C@H]1O.O=C1C=CN([C@@H]2O[C@H](COP(=O)([O-])OP(=O)([O-])[O-])[C@@H](O)[C@H]2O)C(=O)N1.[H+]
Status: approved, chemically balanced.
Gene Ontology function: GO:0050274 salicyl-alcohol beta-D-glucosyltransferase activity
Cross-references: MetaCyc SALICYL-ALCOHOL-GLUCOSYLTRANSFERASE-RXN; KEGG R03558
Comment: Published in: Mizukami, H., Terao, T. and Ohashi, H. Partial-purification and characterization of UDP-glucose-salicyl alcohol glucosyltransferase from Gardeni jasminoides cell-cultures. Planta Med. 1985 (1985) 104–107.
